Complex: PARK7-SLC18A2 complex
Species: Homo sapiens
Database: CORUM
Description: DJ-1 stimulates VMAT2 activity in the synapse by transactivation of the VMAT gene and by direct binding to VMAT2 and that cysteine 106 is necessary for the stimulating activity of DJ-1 toward VMAT2.
Synonyms: DJ-1-VMAT2 complex
Functions: regulation of dopamine secretion
Cell line: SH-SY5Y cells
Purification: coimmunoprecipitation; pull down
Reference: PMID 22554508

Subunits (2):
- PARK7 (Parkinsonism associated deglycase): Parkinson disease protein 7
- SLC18A2 (solute carrier family 18 member A2): Synaptic vesicular amine transporter
